The Interferon/Interleukin Receptor (IIR) Family (TC 8.A.132)

Transporter Classification Database family. Class 8: Accessory Factors Involved in Transport; subclass 8.A: Auxiliary transport proteins. 15 transport systems.

8.A.132.1.1  The Supressor of Lurcher 1, SOL1, or interferon alpha/beta receptor 1, IFNAR1, of 557 aas and 2 TMSs, one N-terminal and one C-terminal. SOL1 proteins regulate ionotropic glutamate receptor desensitization (Walker et al. 2006). SOL1 is an accessory protein requlred for glutamate-gated currents by Glr-1 (Zheng et al. 2004). This protein has an internal duplication and belongs to the FN3 superfamily. Its trafficking and signaling have been reported (Zanin et al. 2020).
Example: SOL1 of Caenorhabditis elegans
Protein: IFNAR1 (P17181) - Interferon alpha/beta receptor 1 - Homo sapiens (Human) - 1 TMS - Cell membrane / Single-pass type I membrane protein
Structures: 3S98, 3SE3, 3SE4, 4PO6

8.A.132.1.2  Uncharacterized protein of 897 aas and 2 TMSs, N-terminal and in the middle of the protein.
Example: UP of Branchiostoma belcheri
Protein: XP_019634891.1 - PREDICTED: uncharacterized protein LOC109477878 - Branchiostoma belcheri - 1 TMS

8.A.132.1.3  Uncharacterized protein of 621 aas and 2 TMSs, one N-terminal and one in the middle of the protein.
Example: UP of Fundulus heteroclitus
Protein: XP_012709937.1 - uncharacterized protein LOC105919212 - Fundulus heteroclitus - 1 TMS

8.A.132.1.4  Interleukin-22 receptor subunit alpha-1-like protein of 253 aas and 1 N-terminal TMS. This protein, in contrast to the homologues with TC#s 8.Al47.2.1 - 2.3, has a single repeat unit rather than a duplicated structure.
Example: Interlleukin-22 receptor of Xenopus laevis
Protein: XP_018097805.1 - PREDICTED: interleukin-22 receptor subunit alpha-1-like - Xenopus laevis - 1 TMS

8.A.132.1.5  Uncharacterized proteinof 871 aas and 3 apparent TMSs, 2 N-terminal and one towards the C-terminus of the protein.
Example: UP of Ciona intestinalis
Protein: XP_026692289.1 - uncharacterized protein LOC100175941 - Ciona intestinalis - 3 TMS

8.A.132.1.6  Interferon gamma receptor 2 of 349 aas and 1 TMS
Example: Interferon receptor of Heterocephalus glaber (naked mole-rat)
Protein: XP_004842367.1 - interferon gamma receptor 2 - Heterocephalus glaber - 1 TMS

8.A.132.1.7  Interleukin-20 receptor subunit beta isoform X1 of 403 aas and 6 TMSs in a 3 + 3 TMS arrangement.
Example: Interleukin receptor of Ursus maritimus (polar bear)
Protein: XP_008706403.1 - PREDICTED: interleukin-20 receptor subunit beta isoform X1 - Ursus maritimus - 5 TMS

8.A.132.1.8  Interleukin-22 receptor subunit alpha-1 of 581 aas and 1 TMS
Example: Interleukin receptor of Panthera tigris altaica (Amur tiger)
Protein: XP_007083742.1 - PREDICTED: interleukin-22 receptor subunit alpha-1 - Panthera tigris altaica - 1 TMS

8.A.132.1.9  Interferon lambda receptor 1-like isoform X2 of 556 aas and 2 TMSs, one N-terminal and one central.
Example: Interferon receptor of Oncorhynchus mykiss (rainbow trout)
Protein: XP_021453728.1 - interferon lambda receptor 1-like isoform X2 - Oncorhynchus mykiss - 1 TMS

8.A.132.1.10  Interferon gamma receptor 1 of 437 aas and 1 TMS.
Example: Interferon receptor of Amazona aestiva (blue-fronted amazon)
Protein: KQK80979.1 - interferon gamma receptor 1 - Amazona aestiva - 1 TMS

8.A.132.1.11  Uncharacterized protein of 571 aas and 1 N-terminal TMS
Example: UP of Maylandia zebra (zebra mbuna)
Protein: XP_004543747.1 - uncharacterized protein LOC101476951 isoform X1 - Maylandia zebra - 1 TMS

8.A.132.1.12  Interferon lambda receptor 1 isoform X1 of 504 aas and 1 TMS.
Example: Interferon receptor of Manis javanica (Malayan pangolin)
Protein: XP_017501622.1 - PREDICTED: interferon lambda receptor 1 isoform X1 - Manis javanica - 1 TMS

8.A.132.1.13  Interleukin-10 receptor, subunits alpha/beta. The alpha subunit has 578 aas with 2 TMSs, one N-terminal and the other at ~ residue 245 and the beta subunit is of 325 aas, with 2 TMSs, one N-terminal and the other at ~ residue 230. A cryoEM structure is available (Cai et al. 2022).
Example: Interleukin-10 of Homo sapiens
Proteins: IL10RA (Q13651) - Interleukin-10 receptor subunit alpha - Homo sapiens (Human) - 1 TMS - Cell membrane / Single-pass type I membrane protein; IL10RB (Q08334) - Interleukin-10 receptor subunit beta - Homo sapiens (Human) - 1 TMS

8.A.132.1.14  
Protein: WOZ29881

8.A.132.2.1  Tissue factor F3 of 295 aas and 2 TMSs, N- and C-terminal. It initiates blood coagulation by forming a complex with circulating factor VII or VIIa. The [TF:VIIa] complex activates factors IX or X by specific limited proteolysis. TF plays a role in normal hemostasis by initiating the cell-surface assembly and propagation of the coagulation protease cascade (Bogdanov et al. 2003).
Example: TF3 of Homo sapiens
Protein: F3 (P13726) - Tissue factor - Homo sapiens (Human) - 2 TMS - Secreted